MNXR198106: 3-(cis-5,6-dihydroxycyclohexa-1,3-dien-1-yl)propanoate dehydrogenase

Reaction: NADH (MNXM10) + H(+) (MNXM1) + (2E)-3-(2,3-dihydroxyphenyl)prop-2-enoate (MNXM726801) = (E)-3-[(5R,6S)-5,6-dihydroxycyclohexa-1,3-dienyl]acrylate (MNXM1371275) + NAD(+) (MNXM8)
Mass and charge balanced.
Compounds:
- NADH (MNXM10; chebi:57945), C21H27N7O14P2, charge -2, SMILES NC(=O)C1=CN([C@@H]2O[C@H](COP(=O)([O-])OP(=O)([O-])OC[C@H]3O[C@@H](N4C=NC5=C4N=CN=C5N)[C@H](O)[C@@H]3O)[C@@H](O)[C@H]2O)C=CC1
- H(+) (MNXM1; mnx:PROTON), H, charge 1, SMILES [H+]
- (2E)-3-(2,3-dihydroxyphenyl)prop-2-enoate (MNXM726801; chebi:58642), C9H7O4, charge -1, SMILES O=C([O-])/C=C/C1=C(O)C(O)=CC=C1
- (E)-3-[(5R,6S)-5,6-dihydroxycyclohexa-1,3-dienyl]acrylate (MNXM1371275; chebi:62057), C9H9O4, charge -1, SMILES O=C([O-])/C=C/C1=CC=C[C@@H](O)[C@H]1O
- NAD(+) (MNXM8; chebi:57540), C21H26N7O14P2, charge -1, SMILES NC(=O)C1=CC=C[N+]([C@@H]2O[C@H](COP(=O)([O-])OP(=O)([O-])OC[C@H]3O[C@@H](N4C=NC5=C4N=CN=C5N)[C@H](O)[C@@H]3O)[C@@H](O)[C@H]2O)=C1
EC numbers: 1.3.1.87 (3-(cis-5,6-dihydroxycyclohexa-1,3-dien-1-yl)propanoate dehydrogenase)

The same reaction in each source database:
- MetaCyc RXN-12071: (2E)-3-(5,6-dihydroxycyclohexa-1,3-dien-1-yl)prop-2-enoate + NAD+ => 2,3-dihydroxy-trans-cinnamate + NADH + H+
